FGF10: pathway-derived functional interactions
Reactome functional interaction network. Organism: Homo sapiens.

- FGF10 acts on [activation, catalysis] HRAS, KRAS, NRAS.
- FGF10 acts on [catalysis, same complex, shared input] RPS27A, UBA52, UBB, UBC.
- FGF10 acts on and is acted on by [activation, catalysis, same complex, shared input] FGFR2.
- FGF10 acts on and is acted on by [activation, catalysis, same reaction, shared input] FGF2.
- FGF10 acts on and is acted on by [activation, catalysis, shared input] FGF1, FGF3.
- FGF10 acts on and is acted on by [catalysis, same complex, shared input] FRS2.
- FGF10 acts on and is acted on by [catalysis, same reaction, shared input] FGF7.
- FGF10 acts on and is acted on by [catalysis, shared input] FGF16, FGF17, FGF18, FGF20, FGF22, FGF23, FGF4, FGF5, FGF6, FGF8, FGF9.
- FGF10 is acted on by [activation] GIPC1, IL1RAP, IL1RL1, IL33, IRAK1, IRAK4, MYD88, TGFBR3, TRAF6.
- FGF10 is acted on by [catalysis] MAPK1, MAPK3.
- FGF10 is functionally linked, without direction, to [same complex, same reaction, shared input] FGFBP1.
- FGF10 is functionally linked, without direction, to [same complex, shared input] CBL, FGFR1, FGFRL1, FLRT1, FLRT2, FLRT3, FRS3, GAB1, GRB2, PIK3CA, PIK3R1, PLCG1, PTPN11, SHC1, SOS1.
- FGF10 is functionally linked, without direction, to [same complex] PIK3CB, PIK3R2.
- FGF10 is functionally linked, without direction, to [same reaction] EGF, HNF1B, ONECUT1.